Receptor: Eps15l1
Organism: Mus musculus
Protein name: Epidermal growth factor receptor substrate 15-like 1

Ligands in cell-cell communication lists:
1. Hdgfl3 (Hepatoma-derived growth factor-related protein 3): listed by Yuzwa 2016